Pathway: polypeptide chain elongation
Organism: Yersinia enterocolitica serotype O:8 / biotype 1B (strain NCTC 13174 / 8081)

Class: Protein biosynthesis

Member: Elongation factor P, gene efp (YE0357), UniProt A1JIP6
  Location: Cytoplasm
  Function: Involved in peptide bond synthesis. Alleviates ribosome stalling that occurs when 3 or more consecutive Pro residues or the sequence PPG is present in a protein, possibly by augmenting the peptidyl transferase activity of the ribosome. Modification of Lys-34 is required for alleviation.
  Evidence for the pathway: by sequence model
Member: Elongation factor protein EfpL, gene efpL (YE1441), UniProt A1JLS4
  Location: Cytoplasm
  Function: Involved in peptide bond synthesis. Alleviates ribosome stalling at di-proline-containing sequences; in rare cases stalled nascent peptides lacking di-Pro can also be rescued.
  Evidence for the pathway: by sequence model
